Reaction: UDP (MNXM1102128) + Digalactosyl-diacylglycerol(n-C18 3) (MNXM147094) = UDP-alpha-D-galactose (MNXM1104754) + 1,2-Diacyl-3-beta-D-galactosyl-sn-glycerol (n-C18 3) (MNXM146476)
Not balanced or not checked.
Compounds:
- UDP (MNXM1102128; chebi:58223), C9H11N2O12P2, charge -3, SMILES O=C1C=CN([C@@H]2O[C@H](COP(=O)([O-])OP(=O)([O-])[O-])[C@@H](O)[C@H]2O)C(=O)N1
- Digalactosyl-diacylglycerol(n-C18 3) (MNXM147094; biggM:dgdg183_9_12_15)
- UDP-alpha-D-galactose (MNXM1104754; chebi:66914), C15H22N2O17P2, charge -2, SMILES O=C1C=CN([C@@H]2O[C@H](COP(=O)([O-])OP(=O)([O-])O[C@H]3O[C@H](CO)[C@H](O)[C@H](O)[C@H]3O)[C@@H](O)[C@H]2O)C(=O)N1
- 1,2-Diacyl-3-beta-D-galactosyl-sn-glycerol (n-C18 3) (MNXM146476; biggM:mgdg183_9_12_15)

The same reaction in each source database:
- BiGG: UDP C9H11N2O12P2 + Digalactosyl-diacylglycerol(n-C18 3) = UDPgalactose + 1,2-Diacyl-3-beta-D-galactosyl-sn-glycerol (n-C18 3)

Names: Digalactosyldiacylglycerol synthase (n-C18 3)

Source identifiers: BiGG DGDG183_9_12_15
MetaNetX MNXR97272
